camsap2b (ZFIN:ZDB-GENE-070912-80)
Organism: Danio rerio
Type: Gene Ontology causal activity model

Annotated activities:
- camsap2b acts causally upstream of or within sprouting angiogenesis [mutant phenotype: PMID 29547120]